PEX26 (peroxisomal biogenesis factor 26)
Signalling relations curated in SPIKE. Organism: Homo sapiens.

- Interacts with: PEX3 (Y2H) [PMID 17145710]; PEX6 (Y2H) [PMID 17145710]; PEX1 (Y2H) [PMID 17145710]; SUFU (IP) [PMID 16189514]